Ortholog: nicotinate dehydrogenase subunit A
KEGG ortholog K18029
Symbol: nicA
EC: 1.17.2.1

Reactions catalysed
Nicotinate + H2O + 2 Ferricytochrome <=> 6-Hydroxynicotinate + 2 Ferrocytochrome + 2 H+ (R09473)

Pathways
Nicotinate and nicotinamide metabolism (map00760)
Metabolic pathways (map01100)
Microbial metabolism in diverse environments (map01120)

Modules
Nicotinate degradation, nicotinate => fumarate (M00622)

Functional classification
Enzymes > 1. Oxidoreductases > 1.17  Acting on CH or CH2 groups > 1.17.2  With a cytochrome as acceptor > 1.17.2.1  nicotinate dehydrogenase (cytochrome)

Genes in model organisms
Pseudomonas aeruginosa PAO1: PA1602

Cross-references
COG: COG2080

References
Jimenez JI et al. Deciphering the genetic determinants for aerobic nicotinic acid degradation: the nic cluster from Pseudomonas putida KT2440. Proc Natl Acad Sci U S A 105:11329-34 (2008) doi:10.1073/pnas.0802273105
